Pathway figure: Biological Characteristics and Clinical Significance of Soluble PD-1/PD-L1 and Exosomal PD-L1 in Cancer
Paper: Biological Characteristics and Clinical Significance of Soluble PD-1/PD-L1 and Exosomal PD-L1 in Cancer. Mengke Niu, et al. Front Immunol. 2022;13:827921. PMC8977417, F2
Possible Homo sapiens genes, matched automatically to the figure's text: APCS, CD86, CD28, CD80, MTOR, SPDL1

Caption: Biological activity of membrane and soluble PD-1/PD-L1 in tumor immunity. (A) The complete activation of T cells relies on two signals, with the first signal provided by the specific binding of T-cell receptor (TCR) to major histocompatibility complex (MHC) and the second signal provided by the interaction of CD28 on T cell surfaces with co-stimulatory molecules CD80/CD86 expressed by antigen-presenting cells (APCs). (B) The mechanism of PD-1/PD-L1 signaling involves the recruitment of the Src homology 2 domain containing phosphatases 2 (SHP2) to the PD-1 cytoplasmic domain, which dephosphorylates signaling molecules of the PI3K-AKT and MAPK pathways, thereby restricting T-cell proliferation, activation and survival. (C) sPD-1 has been found to suppress the interactions of PD-1 with PD-L1 and PD-L2 and the interaction of PD-L1 with CD80. However, sPD-1 may also have reverse signaling effects on APCs via the PD-L1/PD-L2 pathway and inhibits T cell function. (D) sPD-L1, like mPD-L1, binds to PD-1 to transmit negative regulatory signals.
